MNXR153203: Chitobiose transport into periplasm

Reaction: Chitobiose [side 1] = Chitobiose [side 2]
Mass and charge balanced. Transport between compartments.

The same reaction in each source database:
- BiGG CHITOBex (Chitobiose transport into periplasm): Chitobiose C16H28N2O11 [periplasm] = Chitobiose C16H28N2O11 [extracellular]
- BiGG EX_chitob_e (Chitobiose exchange): Chitobiose C16H28N2O11 [model boundary] = Chitobiose C16H28N2O11 [extracellular]
